Eea1 (MGI:MGI:2442192)
Organism: Mus musculus
Type: Gene Ontology causal activity model

Annotated activities:
- Eea1 has protein binding; input Rab5a [physical interaction: PMID 20534488]
- Eea1 has protein binding; input Rab5c [physical interaction: PMID 20534488]
Other statements:
- Eea1 (located in axonal spine) [direct assay: PMID 23303939]
- Eea1 (located in cytoplasmic vesicle) [direct assay: PMID 23553667]
- Eea1 (located in early endosome (part of cerebellum; part of granule cell)) [direct assay: PMID 15588329]
- Eea1 (located in early endosome (part of fibroblast)) [direct assay: PMID 17765678]
- Eea1 (located in early endosome (part of olfactory receptor cell; part of olfactory epithelium)) [direct assay: PMID 23926254]
- Eea1 (located in early endosome) [direct assay: PMID 16399794]
- Eea1 (located in early endosome) [sequence orthology: GO_REF:0000008]
- Eea1 (located in endosome) [direct assay: PMID 26582200]